Ortholog: tRNA A64-2'-O-ribosylphosphate transferase
KEGG ortholog K15463
Symbol: RIT1
EC: 2.4.2.-

## Functional classification
* KEGG Orthology (KO) > Brite Hierarchies > Protein families: genetic information processing > Transfer RNA biogenesis
* Transfer RNA biogenesis > Eukaryotic type > tRNA modification factors > Other tRNA modification factors

## Genes in model organisms
* Saccharomyces cerevisiae (budding yeast): RIT1
* Arabidopsis thaliana (thale cress): AT2G40570
* Schizosaccharomyces pombe (fission yeast): rit1
* Oryza sativa japonica (Japanese rice): 4341283

## References
* Astrom SU and Bystrom AS. Rit1, a tRNA backbone-modifying enzyme that mediates initiator and elongator tRNA discrimination. Cell 79:535-46 (1994) PMID:7954819
